Pathway figure: A model showing crosstalk between different phytohormones under the influence of NaCl and exogenous Kn
Paper: Kinetin modulates physio-hormonal attributes and isoflavone contents of Soybean grown under salinity stress. Muhammad Hamayun, et al. Front Plant Sci. 2015;6:377. PMC4450176, F9

Caption: A model showing crosstalk between different phytohormones under the influence of NaCl and exogenous Kn. Application of salts enhances biosynthesis of ABA and JA which antagonize signaling of each other. Enhanced biosynthesis of ABA induces the expression of salt-responsive genes. Simultaneously, cytokinin (CKs) signaling, along with the biosynthesis of GAs and SA are antagonized in salt stressed plants. Application of Kn (a type of CKs) restores CKs signaling by activating transcription factors ARRs via its receptors in membrane, i.e., AHKs and downstream response regulators AHPs thereby delaying senescence, restoring photosynthesis and enhancing the biosynthesis of GAs, SA, and JA accompanied by decline in ABA concentration and signaling. The shaded pathway is indicating the biosynthesis of isoflavones in legumes, where the expression of two key enzymes, phenylalanine ammonia lyase (PAL) and isoflavone synthase (IFS) is induced by CKs and SA, respectively.
